Left side:
- 3-O-methyl-L-dopa [3-O-methyldopa zwitterion] (outside): CHEBI:133668; formula C10H13NO4, charge 0; SMILES COc1cc(C[C@H]([NH3+])C(=O)[O-])ccc1O
- L-phenylalanine [L-phenylalanine zwitterion] (inside): CHEBI:58095; formula C9H11NO2, charge 0; SMILES [NH3+][C@@H](Cc1ccccc1)C(=O)[O-]
Right side:
- 3-O-methyl-L-dopa [3-O-methyldopa zwitterion] (inside): CHEBI:133668; formula C10H13NO4, charge 0; SMILES COc1cc(C[C@H]([NH3+])C(=O)[O-])ccc1O
- L-phenylalanine [L-phenylalanine zwitterion] (outside): CHEBI:58095; formula C9H11NO2, charge 0; SMILES [NH3+][C@@H](Cc1ccccc1)C(=O)[O-]
Reaction SMILES (left to right): COC1=CC(C[C@H]([NH3+])C(=O)[O-])=CC=C1O.[NH3+][C@@H](CC1=CC=CC=C1)C(=O)[O-]>>COC1=CC(C[C@H]([NH3+])C(=O)[O-])=CC=C1O.[NH3+][C@@H](CC1=CC=CC=C1)C(=O)[O-]
Status: approved, transport across a membrane, chemically balanced.

Enzymes curated in Swiss-Prot (4 proteins, 4 organisms):
- Rattus norvegicus (Rat): Slc7a5, Large neutral amino acids transporter small subunit 1 (Q63016; experimental; PMID:11901210)
- Homo sapiens (Human): SLC7A5, Large neutral amino acids transporter small subunit 1 (Q01650; by similarity)
- Mus musculus (Mouse): Slc7a5, Large neutral amino acids transporter small subunit 1 (Q9Z127; by similarity)
- Oryctolagus cuniculus (Rabbit): SLC7A5, Large neutral amino acids transporter small subunit 1 (Q7YQK4; by similarity)

Literature: PMID:11901210

These participants make up RHEA:71443: 3-O-methyl-L-dopa(out) + L-phenylalanine(in) = 3-O-methyl-L-dopa(in) + L-phenylalanine(out)
